mel-13 (WB:WBGene00003198)
Organism: Caenorhabditis elegans
Type: Gene Ontology causal activity model

Annotated activities:
- WBGene00003198 acts causally upstream of or within embryo development ending in birth or egg hatching [mutant phenotype: PMID 3224814]